RNA Polymerase I Promoter Escape

Organism: Homo sapiens
Source: Reactome R-HSA-73772; GO: transcription initiation at RNA polymerase I promoter (GO:0006361)

As the active RNA Polymerase I complex leaves the promoter Rrn3 dissociates from the complex. RNA polymerase I Promoter Clearance is complete and Chain Elongation begins (Milkereit and Tschochner, 1998).
The assembly of the initiation complex on the promoter and the transition from a closed to an open complex is then followed by promoter clearance and transcription elongation by RNA Pol I. Unlike the RNA polymerase II system, RNA polymerase I transcription does not require a form of energy such as ATP for initiation and elongation. Regulatory mechanisms operating at both the level of transcription initiation and elongation probably concurrently to adjust the level of rRNA synthesis to the need of the cell.
References, PMID: 11032814, 9649439

Part of: RNA Polymerase I Promoter Clearance

Steps in order:

(1) Loss of Rrn3 from RNA Polymerase I promoter escape complex
RNA Polymerase I Transcription Initiation complex -> RNA Polymerase I promoter escape complex + Rrn3
Takes place in: nucleoplasm
Upon transcription initiation it is thought that RRN3 is inactivated and dissociates from the Loss of Rrn3 from the RNA Polymerase I promoter escape complex. SL1 and UBF are thought to remain bound to the promoter for multiple rounds of transcription initiation
Where:
  RNA Polymerase I Transcription Initiation complex = complex of Active RNA Polymerase I, Acetylayed SL1:PhosUBF-1:rDNA promoter, TFIIH
  Active RNA Polymerase I = complex of Rrn3, RNA Polymerase I Holoenzyme
  RNA Polymerase I Holoenzyme = complex of POLR1D, CD3EAP (POLR1G), POLR1E, POLR2H, ZNRD1 (POLR1H), POLR2E, POLR2L, POLR2K, POLR1B, POLR1A, POLR1C, TWISTNB (POLR1F), POLR2F
  Acetylayed SL1:PhosUBF-1:rDNA promoter = complex of Acetylated SL1, Phosphorylated UBF-1:rDNA promoter
  Acetylated SL1 = complex of TBP, TAF1D, Ac-TAF1B, TAF1A, TAF1C
  Ac-TAF1B: with N6-acetyl-L-lysine
  Phosphorylated UBF-1:rDNA promoter = complex of rDNA Promoter, p-UBTF
  p-UBTF: with phosphorylated residue
  TFIIH = complex of GTF2H2, GTF2H5, ERCC2, ERCC3, GTF2H4, CAK, GTF2H1, GTF2H3
  CAK = complex of CDK7, MNAT1, CCNH
  RNA Polymerase I promoter escape complex = complex of TFIIH, UBTF, Acetylated SL1, RNA Polymerase I Holoenzyme
References, PMID: 12646563
Follows, from another pathway: Recruitment of Active RNA Polymerase I to SL1:phos.UBF-1:rDNA Promoter (in RNA Polymerase I Transcription Initiation)
Leads to: step 2

(2) Elongation of pre-rRNA transcript
NTP(4-) + elongating pre-rRNA transcript -> elongating pre-rRNA transcript
Takes place in: nucleoplasm
Catalysed by: RNA Polymerase I promoter escape complex, DNA-directed RNA polymerase activity (EC 2.7.7.6)
Activators (+): Chromatin (H3K9me2):CBX3
At the beginning of this reaction, 1 molecule of 'elongating pre-rRNA transcript', and 1 molecule of 'NTP' are present. At the end of this reaction, 1 molecule of 'elongating pre-rRNA transcript' is present.
This reaction takes place in the 'nucleolus' and is mediated by the 'DNA-directed RNA polymerase activity' of 'RNA Polymerase I promoter escape complex'.
Where:
  NTP(4-) = nucleoside 5'-triphoshate(4-)
  Chromatin (H3K9me2):CBX3 = complex of Chromatin (H3K9me2), CBX3
  Chromatin (H3K9me2) = complex of DNA, Nucleosome with H3K9me2
  Nucleosome with H3K9me2 = complex of 2 HIST1H4 (H4C1), 2 Histone H2B, 2 Histone H2A, 2 Histone H3 dimethylated at lysine-9
  Histone H2B = any of HIST1H2BK, HIST3H2BB, HIST1H2BA (H2BC1), HIST1H2BC (H2BC4), HIST1H2BD (H2BC5), HIST1H2BL, HIST1H2BN, HIST1H2BM, HIST1H2BB (H2BC3), HIST1H2BH (H2BC9), HIST1H2BO, HIST2H2BE, HIST1H2BJ, H2BFS (H2BC12L)
  Histone H2A = any of Histone H2A-Bbd (H2AB1), HIST1H2AB (H2AC4), HIST1H2AJ, HIST1H2AD (H2AC7), HIST1H2AC (H2AC6), HIST2H2AA3, HIST2H2AC, H2AFJ (H2AJ), H2AFV (H2AZ2), H2AFX (H2AX)
  Histone H3 dimethylated at lysine-9 = any of Me2K10-HIST1H3A (H3C1), Me2K10-HIST2H3A (H3C15), Me2K-10-H3F3A (H3-3A)
  Me2K10-HIST1H3A (H3C1): with N6,N6-dimethyl-L-lysine at 10
  Me2K10-HIST2H3A (H3C15): with N6,N6-dimethyl-L-lysine at 10
  Me2K-10-H3F3A (H3-3A): with N6,N6-dimethyl-L-lysine at 10
References, PMID: 14969726
Leads on, in another pathway, to: TTF-I binds to the Sal Box (in RNA Polymerase I Transcription Termination)

Members (59): CBX3, CCNH, CDK7, ERCC2, ERCC3, GTF2H1, GTF2H2, GTF2H3, GTF2H4, GTF2H5, H2AB1, H2AC14, H2AC18, H2AC20, H2AC4, H2AC6, H2AC7, H2AJ, H2AX, H2AZ2, H2BC1, H2BC11, H2BC12, H2BC12L, H2BC13, H2BC14, H2BC15, H2BC17, H2BC21, H2BC26, H2BC3, H2BC4, H2BC5, H2BC9, H3-3A, H3C1, H3C15, H4C1, MNAT1, POLR1A, POLR1B, POLR1C, POLR1D, POLR1E, POLR1F, POLR1G, POLR1H, POLR2E, POLR2F, POLR2H, POLR2K, POLR2L, RRN3, TAF1A, TAF1B, TAF1C, TAF1D, TBP, UBTF